Lambda-crystallin homolog (gene CRYL1, UniProt Q8SPX7, BMDBP00259)

Organism: Bos taurus
Type: enzyme
EC: 1.1.1.45
General function: Lipid transport and metabolism

Associated metabolites:
NAD; NADH; Gulonic acid; 3-Dehydro-L-gulonate